(LAra)1 (LRha)2 (Xyl)2
KEGG glycan G06889

Properties:
Mass: 706.6
Composition: (LAra)1 (LRha)2 (Xyl)2

Cross-references:
CCSD
GlyTouCan: G15325WV
JCGGDB: JCGG-STR012789
